3-Methyl-1-hydroxybutyl-ThPP + Enzyme N6-(lipoyl)lysine <=> [Dihydrolipoyllysine-residue (2-methylpropanoyl)transferase] S-(3-methylbutanoyl)dihydrolipoyllysine + Thiamin diphosphate
KEGG reaction R07602

## Equation
3-Methyl-1-hydroxybutyl-ThPP + Enzyme N6-(lipoyl)lysine <=> [Dihydrolipoyllysine-residue (2-methylpropanoyl)transferase] S-(3-methylbutanoyl)dihydrolipoyllysine + Thiamin diphosphate

## Compounds
- Thiamin diphosphate (C00068, C12H19N4O7P2S)
- Enzyme N6-(lipoyl)lysine (C15972, C8H14NOS2R)
- 3-Methyl-1-hydroxybutyl-ThPP (C15974, C17H29N4O8P2S)
- [Dihydrolipoyllysine-residue (2-methylpropanoyl)transferase] S-(3-methylbutanoyl)dihydrolipoyllysine (C15975, C13H24NO2S2R)

## Substrate-product pairs
- Thiamin diphosphate / 3-Methyl-1-hydroxybutyl-ThPP (RC00027)
- Enzyme N6-(lipoyl)lysine / [Dihydrolipoyllysine-residue (2-methylpropanoyl)transferase] S-(3-methylbutanoyl)dihydrolipoyllysine (RC00627)
- 3-Methyl-1-hydroxybutyl-ThPP / [Dihydrolipoyllysine-residue (2-methylpropanoyl)transferase] S-(3-methylbutanoyl)dihydrolipoyllysine (RC02883)

## Pathways
- Valine, leucine and isoleucine degradation (map00280)
- Lipoic acid metabolism (map00785)
- Metabolic pathways (map01100)

## Modules
- Leucine degradation, leucine => acetoacetate + acetyl-CoA (M00036)

## Enzymes
- 3-methyl-2-oxobutanoate dehydrogenase (2-methylpropanoyl-transferring) (EC 1.2.4.4)

## Orthologs
- 2-oxoisovalerate dehydrogenase E1 component subunit alpha (BCKDHA, bkdA1, K00166): human BCKDHA; Arabidopsis AT1G21400, AT5G09300, AT5G34780
- 2-oxoisovalerate dehydrogenase E1 component subunit beta (BCKDHB, bkdA2, K00167): human BCKDHB; Arabidopsis BCDH_BETA1, DIN4
- 2-oxoisovalerate dehydrogenase E1 component (bkdA, K11381)

## Comment
- Oxo-acid dehydrogenase complexes (see R01702), following after R07601
